Polychlorinated Biphenyls
Mugil cephalus, Comparative Toxicogenomics Database, MeSH D011078

Interactions in context:
- [Polychlorinated Biphenyls co-treated with DDT] results in increased activity of CAT protein (PMID 15642630)
- [Zinc co-treated with Copper co-treated with Lead co-treated with Chromium co-treated with Polychlorinated Biphenyls co-treated with DDT] results in increased activity of CAT protein (PMID 15642630)
- [Polychlorinated Biphenyls co-treated with DDT] results in increased activity of CYP1A1 protein (PMID 15312718)
- [Polychlorinated Biphenyls co-treated with DDT] results in increased activity of SOD1 protein (PMID 15642630)
- [Zinc co-treated with Copper co-treated with Lead co-treated with Chromium co-treated with Polychlorinated Biphenyls co-treated with DDT] results in increased activity of SOD1 protein (PMID 15642630)
- [Polychlorinated Biphenyls co-treated with DDT] results in increased activity of SOD2 protein (PMID 15642630)
- [Zinc co-treated with Copper co-treated with Lead co-treated with Chromium co-treated with Polychlorinated Biphenyls co-treated with DDT] results in increased activity of SOD2 protein (PMID 15642630)
